MNXR120586: 1-acylglycerol-3-phosphate O-acyltransferase

Reaction: PA(14:0/16:1(9Z)) + a soluble [acyl-carrier protein] = 1-tetradecanoyl-sn-glycerol 3-phosphate + 2 H(+) + O-(S-9Z-hexadecenoylpantetheine-4'-phosphoryl)-L-serine residue
Mass and charge balanced.
Compounds:
- PA(14:0/16:1(9Z)) (MNXM1106922; chebi:137451), C33H63O8P, charge 0, SMILES CCCCCC/C=C\CCCCCCCC(=O)O[C@H](COC(=O)CCCCCCCCCCCCC)COP(=O)(O)O
- a soluble [acyl-carrier protein] (MNXM740695; metacycM:ACP), C14H25N3O8PS*2, charge -1, SMILES [*]N[C@@H](COP(=O)([O-])OCC(C)(C)[C@@H](O)C(=O)NCCC(=O)NCCS)C([*])=O
- 1-tetradecanoyl-sn-glycerol 3-phosphate (MNXM1371573; chebi:72683), C17H33O7P, charge -2, SMILES CCCCCCCCCCCCCC(=O)OC[C@@H](O)COP(=O)([O-])[O-]
- H(+) (MNXM1; mnx:PROTON), H, charge 1, SMILES [H+]
- O-(S-9Z-hexadecenoylpantetheine-4'-phosphoryl)-L-serine residue (MNXM5881; chebi:83989), C30H53N3O9PS*2, charge -1, SMILES [*]N[C@@H](COP(=O)([O-])OCC(C)(C)[C@@H](O)C(=O)NCCC(=O)NCCSC(=O)CCCCCCC/C=C\CCCCCC)C([*])=O
EC numbers: 2.3.1.51 (1-acylglycerol-3-phosphate O-acyltransferase)

The same reaction in each source database:
- MetaCyc RXN-17020: a palmitoleoyl-[acp] + 1-myristoyl-sn-glycerol 3-phosphate => 1-myristoyl-2-palmitoleoyl-sn-glycerol 3-phosphate + a soluble [acyl-carrier protein]
